Reaction: S-adenosyl-L-homocysteine (MNXM1102167) + H(+) (MNXM1) + sexangularetin (MNXM21735) = S-adenosyl-L-methionine (MNXM1363767) + herbacetin (MNXM94329)
Mass and charge balanced.
Compounds:
- S-adenosyl-L-homocysteine (MNXM1102167; chebi:57856), C14H20N6O5S, charge 0, SMILES NC1=NC=NC2=C1N=CN2[C@@H]1O[C@H](CSCC[C@H]([NH3+])C(=O)[O-])[C@@H](O)[C@H]1O
- H(+) (MNXM1; mnx:PROTON), H, charge 1, SMILES [H+]
- sexangularetin (MNXM21735; chebi:9131), C16H12O7, charge 0, SMILES COC1=C2OC(C3=CC=C(O)C=C3)=C(O)C(=O)C2=C(O)C=C1O
- S-adenosyl-L-methionine (MNXM1363767; chebi:59789), C15H23N6O5S, charge 1, SMILES C[S+](CC[C@H]([NH3+])C(=O)[O-])C[C@H]1O[C@@H](N2C=NC3=C2N=CN=C3N)[C@H](O)[C@@H]1O
- herbacetin (MNXM94329; chebi:27673), C15H10O7, charge 0, SMILES O=C1C(O)=C(C2=CC=C(O)C=C2)OC2=C1C(O)=CC(O)=C2O

The same reaction in each source database:
- MetaCyc: S-adenosyl-L-methionine + 8-hydroxykaempferol => 8-methoxykaempferol + S-adenosyl-L-homocysteine + H+
- ModelSEED: S-Adenosyl-L-methionine + 8-Hydroxykaempferol = S-Adenosyl-homocysteine + H+ + Sexangularetin

Names: 8-hydroxyquercetin 8-O-methyltransferase
EC numbers: 2.1.1.88 (8-hydroxyquercetin 8-O-methyltransferase)
Source identifiers: MetaCyc RXN-15525, ModelSEED rxn48209
MetaNetX MNXR119418
